SNP (–617C>A) in ARE-Like Loci of the NRF2 Gene: A New Biomarker for Prognosis of Lung Adenocarcinoma in Japanese Non-Smoking Women
SNP (–617C>A) in ARE-Like Loci of the NRF2 Gene: A New Biomarker for Prognosis of Lung Adenocarcinoma in Japanese Non-Smoking Women. Yasuko Okano, et al. PLoS One. 2013;8(9):e73794. PMC3770684, F3

In response to oxidative stress, electrophiles challenge, or protein kinase-mediated phosphorylation (e.g., via the PI3K-Akt pathway), the NRF2 protein is released from KEAP1 and then translocated into the nuclei. The SNP–617C>A in the ARE-like motif is considered to play a role in the positive feedback loop of transcriptional activation of the NRF2 gene. The SNP homozygote (–617 A/A) significantly attenuates the positive feedback loop and also expression of NRF2-target genes, such as MDM2 and ABCG2. In the case of MDM2 gene expression, the SNP (c.309 T>G) in the first intron of the MDM2 gene increases the binding affinity toward Sp1 and results in higher expression levels of MDM2 protein. MDM2 protein, thus highly expressed, binds to p53 (wild type; Wt) protein and leads to ubiquitination and proteasomal degradation of p53 (Wt) protein. Combination of the 309G (SNP) allele of the MDM2 gene and the –617C (Wt) allele of the NRF2 gene may have negative impacts on p53 (Wt)-mediated tumor suppression. On the other hand, lung cancer patients harboring both the 309T (Wt) allele of the MDM2 gene and the –617A (SNP) allele of the NRF2 gene may have better prognosis due to the tumor suppressor function of p53 (Wt), such as apoptosis and p21WAF1/cip1-mediated cell cycle arrest. Expression of the ABCG2 gene is known to be up-regulated by NRF2. Gefitinib, an inhibitor of EGFR tyrosine kinase, is extruded by ABCG2 out of cancer cells. Thus, NRF2-mediated induction of ABCG2 expression can confer cancer cells with acquired resistance to gefitinib and other anticancer drugs.

Automatic matches of the figure's words to Homo sapiens gene names (unchecked): KEAP1, MDM2, MAF, ABCG2
